SOX13: innate immunity interactions
Curated in InnateDB. Organism: Homo sapiens.

CTBP2 interacts with SOX13 (physical association). coimmunoprecipitation, epithelial cell, embryonic kidney cell line, PMID 21988832; affinity chromatography technology, PMID 21988832